Kulyashov2020 - Genome-Scale Metabolic Model for Geobacillus icigianus (BioModels BIOMD0000001091): Thiamine metabolism
Organism: Geobacillus icigianus
9 reactions and 13 genes.
The model assigns no subsystems; reactions are grouped by the KEGG pathway of their KEGG reaction, so a group may be only a fragment of its pathway.

1. glycine oxidase, EC 1.4.3.19
   Glycine → Iminoglycine + 3 H+  (cytosol)
   Genes: EP10_04270

2. ATP:thiamine diphosphotransferase, EC 2.7.6.2
   ATP + Thiamin ⇌ AMP + H+ + TPP  (cytosol)
   Genes: EP10_16755

3. Thiamin diphosphate phosphohydrolase, EC 3.6.1.15
   H2O + TPP ⇌ 2 H+ + Phosphate + Thiamine phosphate  (cytosol)
   Genes: KFX33307.1

4. 2-methyl-4-amino-5-hydroxymethylpyrimidine-diphosphate:4-methyl-5-(2-phosphoethyl)-thiazole 2-methyl-4-aminopyridine-5-methenyltransferase, EC 2.5.1.3
   4-Amino-2-methyl-5-diphosphomethylpyrimidine + 4-Methyl-5--2-phosphoethyl-thiazole ⇌ PPi + Thiamine phosphate  (cytosol)
   Genes: EP10_00435

5. Thiamin hydrolase, EC 3.5.99.2
   H2O + Thiamin → Toxopyrimidine + 4-Methyl-5--2-hydroxyethyl-thiazole + H+  (cytosol)
   Genes: EP10_04295 or (EP10_12005 and KFX32612.1)

6. ATP:4-amino-5-hydroxymethyl-2-methylpyrimidine 5-phosphotransferase, EC 2.7.1.49
   Toxopyrimidine + ATP ⇌ 4-Amino-5-phosphomethyl-2-methylpyrimidine + ADP + H+  (cytosol)
   Genes: EP10_00430

7. ATP:4-amino-2-methyl-5-phosphomethylpyrimidine phosphotransferase, EC 2.7.4.7
   4-Amino-5-phosphomethyl-2-methylpyrimidine + ATP + H+ ⇌ 4-Amino-2-methyl-5-diphosphomethylpyrimidine + ADP  (cytosol)
   Genes: EP10_00430 or KFX36737.1

8. ATP:4-methyl-5-(2-hydroxyethyl)-thiazole 2-phosphotransferase, EC 2.7.1.50
   4-Methyl-5--2-hydroxyethyl-thiazole + ATP ⇌ 4-Methyl-5--2-phosphoethyl-thiazole + ADP + H+  (cytosol)
   Genes: KFX36736.1 and EP10_00425

9. 1-Deoxy-D-xylulose-5-phosphate pyruvate-lyase (carboxylating), EC 2.2.1.7
   Glyceraldehyde3-phosphate + H+ + Pyruvate → CO2 + 1-deoxy-D-xylulose5-phosphate  (cytosol)
   Genes: EP10_06935 or KFX34330.1

Genes: EP10_00435, EP10_00430, EP10_04270, KFX33307.1, KFX36737.1, EP10_16755, EP10_04295, EP10_12005, KFX32612.1, EP10_06935, KFX34330.1, KFX36736.1, EP10_00425